Network: IAV NS1 to PI3K signaling pathway
KEGG network element N00736, Homo sapiens
Type: Pathogen

## Definition
NS1 -> PI3K

## Steps
(1) NS1 activates PI3K (PIK3CA, PIK3CB, PIK3CD).

## Perturbants
* K19396 (NS1)  NS1; Influenza A virus non-structural protein 1

## Genes
* PIK3CA; phosphatidylinositol-4,5-bisphosphate 3-kinase catalytic subunit alpha (GeneID 5290)
* PIK3CB; phosphatidylinositol-4,5-bisphosphate 3-kinase catalytic subunit beta (GeneID 5291)
* PIK3CD; phosphatidylinositol-4,5-bisphosphate 3-kinase catalytic subunit delta (GeneID 5293)

## Network maps
* Influenza A virus (IAV) (nt06170)

## Pathways
* Influenza A (hsa05164)

## Diseases
* Influenza (H00398)

## References
* Ehrhardt C et al. Interplay between influenza A virus and the innate immune signaling. Microbes Infect 12:81-7 (2010) doi:10.1016/j.micinf.2009.09.007
* Le Sage V et al. Adapting the Stress Response: Viral Subversion of the mTOR Signaling Pathway. Viruses 8:152 (2016) doi:10.3390/v8060152
* Hale BG et al. Influenza A virus NS1 protein binds p85beta and activates phosphatidylinositol-3-kinase signaling. Proc Natl Acad Sci U S A 103:14194-9 (2006) doi:10.1073/pnas.0606109103
* Hale BG et al. The multifunctional NS1 protein of influenza A viruses. J Gen Virol 89:2359-76 (2008) doi:10.1099/vir.0.2008/004606-0
